CRAT, carnitine O-acetyltransferase (Homo sapiens)

Lipid-related gene in the LIPID MAPS Proteome Database (LMP002079). Gene ID 1384. UniProt P43155.

Synonyms: CAT1
Alternate names: carnitine O-acetyltransferase; CAT; carnitine acetylase; carnitine acetyltransferase
Map Location: 9q34.1
EC Number: 2.3.1.7
Summary: This gene encodes carnitine acetyltransferase (CRAT), which is a key enzyme in the metabolic pathway in mitochondria, peroxisomes and endoplasmic reticulum. CRAT catalyzes the reversible transfer of acyl groups from an acyl-CoA thioester to carnitine and regulates the ratio of acylCoA/CoA in the subcellular compartments. Two transcript variants encoding different isoforms have been found for this gene. [provided by RefSeq, Apr 2012]
Catalytic Activity: Acetyl-CoA + carnitine = CoA + O- acetylcarnitine.
Function: Carnitine acetylase is specific for short chain fatty acids. Carnitine acetylase seems to affect the flux through the pyruvate dehydrogenase complex. It may be involved as well in the transport of acetyl-CoA into mitochondria.
Similarity: Belongs to the carnitine/choline acetyltransferase family.
Subcellular Location: Endoplasmic reticulum . Peroxisome . Mitochondrion inner membrane {ECO
Subcellular Location: Isoform 1: Mitochondrion .
Subcellular Location: Isoform 2: Peroxisome .
Subunit: Monomer. {ECO
Tissue Specificity: Mostly in skeletal muscle, less in heart, liver and pancreas, only weakly detectable in brain, placenta, lung and kidney.
KEGG pathways: Peroxisome
Reactome pathways: Beta-oxidation of pristanoyl-CoA; Beta-oxidation of very long chain fatty acids
GO function: carnitine O-acetyltransferase activity (IDA); receptor binding (IPI)
GO process: carnitine metabolic process, CoA-linked (IDA); cellular lipid metabolic process (TAS); fatty acid beta-oxidation using acyl-CoA oxidase (TAS); small molecule metabolic process (TAS); transport (IEA)
GO component: endoplasmic reticulum (IEA); mitochondrial inner membrane (IEA); mitochondrion (IDA); peroxisomal matrix (TAS); peroxisome (IDA)
Domains: Acyltransferase ChoActase/COT/CPT